Organism: Pediococcus pentosaceus (strain ATCC 25745 / CCUG 21536 / LMG 10740 / 183-1w)

Sub-pathway: riboflavin from 2-hydroxy-3-oxobutyl phosphate and 5-amino-6-(D-ribitylamino)uracil
Step 1 of 2: 6,7-dimethyl-8-ribityllumazine synthase, gene ribH (PEPE_1817), UniProt Q03D86, EC 2.5.1.78
  (2S)-2-hydroxy-3-oxobutyl phosphate + 5-amino-6-(D-ribitylamino)uracil = 6,7-dimethyl-8-(1-D-ribityl)lumazine + phosphate + 2 H2O + H(+) [RHEA:26152]
  Evidence for the pathway: by sequence model

Pathway: riboflavin biosynthesis (cofactor biosynthesis) in Pediococcus pentosaceus (strain ATCC 25745 / CCUG 21536 / LMG 10740 / 183-1w).
